Rabgap1l (MGI:MGI:1352507)
GO-CAM causal activity model. Organism: Mus musculus.

Annotated activities:
- Rabgap1l has GTPase activator activity [sequence orthology: PMID 16923123]
- Rabgap1l acts causally upstream of or within regulation of protein localization [sequence orthology: PMID 16923123]
Other statements:
- Rabgap1l (located in Golgi apparatus) [sequence orthology: PMID 16923123]
- Rabgap1l (located in early endosome) [sequence orthology: PMID 16923123]
- Rabgap1l (located in nucleus) [sequence orthology: PMID 16923123]